Regulon: TauR regulon
Species: Psychromonas ingrahamii 37
Database: RegPrecise 3
Biological process: Taurine utilization
Effector: Taurine
Regulator family: GntR/MocR
Regulator locus tag: Ping_0046
Regulog: TauR - Psychromonadaceae/Aeromonadales
Regulator type: Transcription factor
Size: 4 genes in 2 operons
Method: comparative genomics reconstruction; positions are relative to the first gene's start codon

Regulated operons:
Operon tauA-tauB-tauC
  Site: CGTGGACTAT-(12)-CTGGTTCTAT at -111 (score 7.7)
  tauA (Ping_0047): Taurine-binding periplasmic protein TauA
  tauB (Ping_0048): Taurine transport ATP-binding protein TauB
  tauC (Ping_0049): Taurine transport system permease protein TauC
Operon tpa
  Site: CTGGCTCCAT-(12)-CTGGTTCTAG at -97 (score 8.6)
  tpa (Ping_0051): Taurine--pyruvate aminotransferase (EC 2.6.1.77)
